# SLC25A20 mutation
KEGG variant 788v1, Homo sapiens
Type: Loss of function
Gene: SLC25A20  mitochondrial carnitine/acylcarnitine carrier protein

## Variations
- mutations; OmimVar: 613698

## Networks
- beta-Oxidation in mitochondria (nt06020)

## Diseases
- Carnitine-acylcarnitine translocase deficiency (H01983)

## References
- al Aqeel AI et al. Carnitine-acylcarnitine translocase deficiency is a treatable disease. J Inherit Metab Dis 22:271-5 (1999) doi:10.1023/A:1005546408659
